Schematic figure of the action of OASL in pulmonary viral infection
OASL1-Mediated Inhibition of Type I IFN Reduces Influenza A Infection-Induced Airway Inflammation by Regulating ILC2s. Yuna Chang, et al. Allergy Asthma Immunol Res. 2022 Jan;14(1):99-116. PMC8724833, F7

Upon DNA viral infection, OASL inhibits type I IFN induction via the cGAS-STING pathway by binding to cGAS and inhibiting cGAS enzymatic activity. During the RNA virus infection, human OASL promotes the type I IFNs by binding to RIG-I and enhancing the sensitivity of RIG-I signaling. On the other hand, mouse OASL1 negatively regulates type I IFN production by binding to IRF7 mRNA and repressing the translation of IRF7. Oasl1 deficient DCs produce potent amounts of type I IFN in response to IAV infection. Increased type I IFN limits the proliferation and activation of ILC2s. Especially reduced amphiregulin production from ILC2s impairs tissue repair but increases lung inflammation.AHR, airway hyperreactivity; IL, interleukin; IFNAR, interferon-alpha receptor; TLR, Toll-like receptor; IRF, interferon regulatory factor; OASL, oligoadenylate synthetase-like protein.

Text mining of the figure suggests these Homo sapiens genes: AHR, TLR9, CGAS, IRF3, IRF7, MAVS, OASL, MYD88, TRAF6, TLR3, TLR7, GATA3
Text mining of the figure suggests these Mus musculus genes: Ahr, Tlr9, Cgas, Irf3, Irf7, Mavs, Myd88, Traf6, Tlr3, Tlr7, Gata3
